Equation: D-galactono-1,4-lactone + H2O = D-galactonate + H(+)
Left side:
- D-galactono-1,4-lactone: CHEBI:15895; formula C6H10O6, charge 0; SMILES O=C1O[C@@H]([C@H](O)CO)[C@H](O)[C@H]1O
- H2O [water]: CHEBI:15377; formula H2O, charge 0; SMILES O
Right side:
- D-galactonate: CHEBI:12931; formula C6H11O7, charge -1; SMILES O=C([O-])[C@H](O)[C@@H](O)[C@@H](O)[C@H](O)CO
- H(+) [hydron]: CHEBI:15378; formula H, charge 1; SMILES [H+]
Reaction SMILES (left to right): [H][C@@]1([C@H](O)CO)OC(=O)[C@H](O)[C@H]1O.[H]O[H]>>O=C([O-])[C@H](O)[C@@H](O)[C@@H](O)[C@H](O)CO.[H+]
Status: approved, chemically balanced.
Specific form of: a 1,4-lactone + H2O = a 4-hydroxyacid + H(+) (RHEA:12745)

Literature: PMID:4958984, PMID:4958985, PMID:4625870

Enzyme classification: EC 3.1.1.25, 1,4-lactonase
Gene Ontology function: GO:0050490 1,4-lactonase activity
Cross-references: EcoCyc GALACTONOLACTONASE-RXN; MetaCyc GALACTONOLACTONASE-RXN; KEGG R03034
Rhea entry RHEA:44900.
